Target: ALB
Organism: Homo sapiens
Identifier: P02768
Protein name: Albumin

Regulation collected from pathway and interaction resources:
- Signalling regulators without a cited paper, each activates ALB: ABCC3, FOXA1, FOXA3 [Wang]
- Signalling regulators without a cited paper, each acts on ALB: ATM [SPIKE]
- HNF1A (Hepatocyte nuclear factor 1-alpha) induces transcription of ALB [DoRothEA-A, ExTRI, HTRI, HTRIdb, NTNU.Curated, PAZAR, TFactS, TRRUST, DoRothEA confidence A; PMID 10542313, 11939905, 12760745, 1321810, 14561216, 1487491, 15598887, 1685988, 1942067, 22196858, 2736625, 7519016, 8102976, 8262148, 8288579, 8443410, 8626635]
- CEBPA (CCAAT/enhancer-binding protein alpha) induces transcription of ALB [ExTRI, NTNU.Curated, PAZAR, RegNetwork, TFactS, TRED, TRRUST, DoRothEA confidence A; PMID 10198916, 10542249, 16452305, 16608438, 19932685, 7564318, 8288579, 8314088, 8703043]
- CEBPB (CCAAT/enhancer-binding protein beta) induces transcription of ALB [ENCODE-distal, ExTRI, RegNetwork, TRED, TRRUST, DoRothEA confidence A; PMID 10542249, 1487491, 16608438, 1840554, 19932685, 20529675, 8040336, 8703043]
- FOXA1 (Hepatocyte nuclear factor 3-alpha) induces transcription of ALB [ENCODE-proximal, ExTRI, NTNU.Curated; PMID 14521963, 8455618]
- FOXM1 (Forkhead box protein M1) induces transcription of ALB [ExTRI, NTNU.Curated; PMID 10542313, 1990282]
- HNF1B (Hepatocyte nuclear factor 1-beta) induces transcription of ALB [ExTRI, SIGNOR; PMID 1673926, 9671480]
- MYC (Myc proto-oncogene protein) represses transcription of ALB [ExTRI, NTNU.Curated; PMID 17006931, 8076602]
- EP300 (Histone acetyltransferase p300) induces transcription of ALB [ENCODE-distal, TFactS; PMID 15598887]
- PPARG (Peroxisome proliferator-activated receptor gamma) induces transcription of ALB [ExTRI, NTNU.Curated; PMID 19932685]
- TEF (Thyrotroph embryonic factor) induces transcription of ALB [ExTRI, TRRUST, DoRothEA confidence D; PMID 8617210]
- USF1 (Upstream stimulatory factor 1) induces transcription of ALB [ExTRI, NTNU.Curated, RegNetwork, TRED, DoRothEA confidence D; PMID 8076602]
- USF2 (Upstream stimulatory factor 2) induces transcription of ALB [NTNU.Curated, RegNetwork, TRED, DoRothEA confidence D; PMID 8076602]
- Transcription factors without a cited paper, each regulates transcription of ALB: POU2F1 [HOCOMOCO, RegNetwork, TRED, DoRothEA confidence C]
- Binding partners, no direction known: ALB [HINT, IntAct; PMID 10388840, 15174051, 20014793, 20347991, 20869876, 22042856, 23592780, 23632026, 23838380, 24120761, 24469444, 25958880, 26554815, 27129297, 27441502, 28428041, 28473296, 29387812, 29722993, 30411049, 32978326, 33183011, 33478218, 33771865, 35788007, 36061730, 36538495]; FCGRT [DIP, HINT, HPRD, Lit-BM-17; PMID 18272495, 12566415, 24120761, 24469444, 32208682]; LUC7L2 [HPRD, SPIKE; PMID 16169070]; SRGN [HPRD, SPIKE; PMID 4062880, 16713569]; YWHAG [DOMINO, HPRD; PMID 15324660]

Intercellular roles and location: extracellular, intracellular, secreted
NetPath pathways: Epidermal growth factor receptor (EGFR)